Pathway: phosphatidylethanolamine biosynthesis
Organism: Chlorobium chlorochromatii (strain CaD3)

Class: Phospholipid metabolism

Sub-pathway: phosphatidylethanolamine from CDP-diacylglycerol
Step 2 of 2: Phosphatidylserine decarboxylase proenzyme, gene psd (Cag_1747), UniProt Q3APS7, EC 4.1.1.65
  a 1,2-diacyl-sn-glycero-3-phospho-L-serine + H(+) = a 1,2-diacyl-sn-glycero-3-phosphoethanolamine + CO2 [RHEA:20828]
  Cofactors: pyruvate
  Location: Cell membrane; Peripheral membrane protein
  Function: Catalyzes the formation of phosphatidylethanolamine (PtdEtn) from phosphatidylserine (PtdSer).
  Evidence for the pathway: by sequence model
